EC 1.10.5.1: ribosyldihydronicotinamide dehydrogenase (quinone) (BRENDA) (part 2 of 4)
Reaction: 1-(beta-D-ribofuranosyl)-1,4-dihydronicotinamide + a quinone = 1-(beta-D-ribofuranosyl)nicotinamide + a quinol
Inhibitors (-) in Homo sapiens: 4-[(E)-2-(3,5-dimethoxyphenyl)ethenyl]-1,2-dimethoxybenzene [John 2013]; 4-[(E)-2-(3,5-dimethoxyphenyl)ethenyl]phenol [John 2013]; 4-[(E)-2-(3-fluorophenyl)ethenyl]benzene-1,2-diol [John 2013]; 4-[(E)-2-(4-hydroxyphenyl)ethenyl]benzene-1,2-diol [John 2013]; 4-[(E)-2-(4-methoxyphenyl)ethenyl]benzene-1,2-diol [John 2013]; 4-{(1E)-1-[4-(trifluoromethyl)phenyl]prop-1-en-2-yl}phenol [John 2013]; 4-{(E)-2-[3-(trifluoromethyl)phenyl]ethenyl}benzene-1,2-diol [John 2013]; 5-[(1E)-1-(4-hydroxyphenyl)prop-1-en-2-yl]benzene-1,3-diol [John 2013]; 5-[(1E)-2-(3,4-dimethoxyphenyl)prop-1-en-1-yl]benzene-1,3-diol [John 2013]; 5-[(1E)-2-(4-hydroxyphenyl)prop-1-en-1-yl]benzene-1,3-diol [John 2013]; 5-[(1E)-2-(4-methoxyphenyl)prop-1-en-1-yl]benzene-1,3-diol [John 2013]; 5-{(1E)-1-[4-(dimethylamino)phenyl]but-1-en-2-yl}benzene-1,3-diol [John 2013]; enzyme inhibitor design, synthesiis, and evaluation, inhibitory potencies of resveratrol analogues, overview. Inhibitor binding structure, modelling, overview [John 2013]; N-(3,5-dihydroxyphenyl)-4-hydroxybenzamide [John 2013]; resveratrol (i.e. 3,5,4'-trihydroxylstilbene, resveratrol binds tightly to the oxidized, FAD-form of the enzyme, and it acts as a competitive inhibitor against N-methyldihydronicotinamide. The amount of resveratrol consumed from dietary sources may be sufficient for effective inhibition of QR2) [John 2013]; 3-{[4-(dihydroxyamino)phenoxy]methyl}-5-methoxy-1,2-dimethyl-1H-indole-4,7-dione [Dufour 2011]; 5-amino-1,2-dimethyl-3-[(2,4,6-trifluorophenoxy)methyl]-1H-indole-4,7-dione [Dufour 2011]; 5-[(4-aminobutyl)amino]-1,2-dimethyl-3-[(2,4,6-trifluorophenoxy)methyl]-1H-indole-4,7-dione [Dufour 2011]; 5-[(4-aminobutyl)amino]-1,2-dimethyl-3-[(4-nitrophenoxy)methyl]-1H-indole-4,7-dione [Dufour 2011]; 5-[(8-aminooctyl)amino]-1,2-dimethyl-3-[(2,4,6-trifluorophenoxy)methyl]-1H-indole-4,7-dione [Dufour 2011]; 5-[butyl(methyl)amino]-1,2-dimethyl-3-[(2,4,6-trifluorophenoxy)methyl]-1H-indole-4,7-dione [Dufour 2011]; 5-{[2-(dimethylamino)ethyl]amino}-1,2-dimethyl-3-(phenoxymethyl)-1H-indole-4,7-dione [Dufour 2011]; 5-{[2-(dimethylamino)ethyl]amino}-1,2-dimethyl-3-[(2,4,6-trifluorophenoxy)methyl]-1H-indole-4,7-dione [Dufour 2011]; 5-{[2-(dimethylamino)ethyl]amino}-1-methyl-2-phenyl-3-[(2,4,6-trifluorophenoxy)methyl]-1H-indole-4,7-dione [Dufour 2011]; 5-{[2-(dimethylamino)ethyl]amino}-1-methyl-3-[(2,4,6-trifluorophenoxy)methyl]-1H-indole-4,7-dione [Dufour 2011]; 5-{[3-(dimethylamino)propyl]amino}-1,2-dimethyl-3-[(2,4,6-trifluorophenoxy)methyl]-1H-indole-4,7-dione [Dufour 2011]
Inhibitors (-) in Homo sapiens: development of potent and selective mechanism-based inhibitors centered on the indolequinone pharmacophore. The compounds show remarkable selectivity for NQO2 over the closely related flavoprotein NQO1, with small structural changes defining selectivity, detailed overview. The inhibitor's mode of action involving alkylation of the flavin cofactor, provides significant advantages over existing competitive inhibitors in terms of potency and irreversibility [Dufour 2011]; S29434 (synthetic compound, complete inhibition) [Reybier 2011]; inhibitor binding structures, overview [Antoine 2012]; S26695 [Antoine 2012]; Chloroquine (binds preferentially to reduced NQO2, binding mode, closure of a flexible loop (Phe126-Leu136) over the active site, overview) [Leung 2013]; primaquine (binding mode, overview) [Leung 2013]; dabigatran (specific binding to the enzyme, protein interaction analysis, overview) [Michaelis 2012]; dabigatran ethyl ester [Michaelis 2012]; ethyl 3-(2-((4-(N-(4-(tert-butoxycarbonylamino)butyl)-carbamimidoyl)phenylamino)methyl)-1-methyl-N-(pyridin-2-yl)-1H-benzo[d]imidazole-5-carboxamido)propanoate [Michaelis 2012]; ethyl N-[(2-{[(4-carbamimidoylphenyl)amino]methyl}-1H-benzimidazol-5-yl)carbonyl]-N-pyridin-2-yl-b-alaninate [Michaelis 2012]; imatinib [Michaelis 2012]; melagatran [Michaelis 2012]; methyl 2-((S)-1-cyclohexyl-2-((R)-2-(4-(4-(4-nitrophenylsulfonamido)butylcarbamoyl)benzylcarbamoyl)-azetidin-1-yl)-2-oxoethylamino)acetate [Michaelis 2012]; methyl N-{(1R)-1-cyclohexyl-2-oxo-2-[(2S)-2-{[4-({4-[(N-{17-oxo-21-[(3aS,4S,6aR)-2-oxohexahydro-1H-thieno[3,4-d]imidazol-4-yl]-4,8,12-trioxa-16-azahenicos-1-yl}-N2-{4-[3-(trifluoromethyl)-3H-diaziren-3-yl]benzoyl}-L-alpha-asparaginyl)amino]butyl}carbamoyl)benzyl]carbamoyl}azetidin-1-yl]ethyl}glycinate [Michaelis 2012]; molecular dockings predicts and biological experiments confirm that dabigatran ethyl ester inhibits NQO2 even more effectively than the parent compound itself, usage of capture compounds, overview [Michaelis 2012]; N-{(1R)-1-cyclohexyl-2-oxo-2-[(2S)-2-{[4-({4-[(N-{17-oxo-21-[(3aS,4S,6aR)-2-oxohexahydro-1H-thieno[3,4-d]imidazol-4-yl]-4,8,12-trioxa-16-azahenicos-1-yl}-N2-{4-[3-(trifluoromethyl)-3H-diaziren-3-yl]benzoyl}-L-alpha-asparaginyl)amino]butyl}carbamoyl)benzyl]carbamoyl}azetidin-1-yl]ethyl}glycine [Michaelis 2012]; N-{[1-methyl-2-({[4-(N-{3-[(N-{17-oxo-21-[(3aS,4S,6aR)-2-oxohexahydro-1H-thieno[3,4-d]imidazol-4-yl]-4,8,12-trioxa-16-azahenicos-1-yl}-N2-{4-[3-(trifluoromethyl)-3H-diaziren-3-yl]benzoyl}-L-alpha-asparaginyl)amino]propyl}carbamimidoyl)phenyl]amino}methyl)-1H-benzimidazol-5-yl]carbonyl}-N-pyridin-2-yl-beta-alanine [Michaelis 2012]
Inhibitors (-) in Homo sapiens: N4-[2-(4-{4-[(4-methyl-3-{[4-(pyridin-3-yl)pyrimidin-2-yl]amino}phenyl)carbamoyl]benzyl}piperazin-1-yl)ethyl]-N1-{17-oxo-21-[(3aS,4S,6aR)-2-oxohexahydro-1H-thieno[3,4-d]imidazol-4-yl]-4,8,12-trioxa-16-azahenicos-1-yl}-N2-{4-[3-(trifluoromethyl)-3H-diaziren-3-yl]benzoyl}-L-aspartamide [Michaelis 2012]; N4-[3-({N-[(2-{[(4-carbamimidoylphenyl)amino]methyl}-1-methyl-1H-benzimidazol-5-yl)carbonyl]-N-phenyl-b-alanyl}amino)propyl]-N1-{17-oxo-21-[(3aS,4S,6aR)-2-oxohexahydro-1H-thieno[3,4-d]imidazol-4-yl]-4,8,12-trioxa-16-azahenicos-1-yl}-N2-{4-[3-(trifluoromethyl)-3H-diaziren-3-yl]benzoyl}-L-aspartamide [Michaelis 2012]; N4-[4-({N-[(1R)-2-{(2R)-2-[(4-carbamimidoylbenzyl)carbamoyl]cyclobutyl}-1-cyclohexylprop-2-en-1-yl]glycyl}amino)butyl]-N1-{17-oxo-21-[(3aS,4S,6aR)-2-oxohexahydro-1H-thieno[3,4-d]imidazol-4-yl]-4,8,12-trioxa-16-azahenicos-1-yl}-N2-{4-[3-(trifluoromethyl)-3H-diaziren-3-yl]benzoyl}-L-aspartamide [Michaelis 2012]; tert-butyl (S)-1-cyclohexyl-2-((R)-2-(4-(4-(4-nitrophenylsulfonamido)butylcarbamoyl)benzylcarbamoyl)-azetidin-1-yl)-2-oxoethylcarbamate [Michaelis 2012]; tert-butyl 4-(4-(4-nitrophenylsulfonamido)butylcarbamoyl)-benzylcarbamate [Michaelis 2012]; curcumol (curcumol directly targets NQO2 to cause reactive oxygen species generation, which triggers endoplasmic reticulum stress-C/EBP homologous protein death receptor signaling, sensitizing non-small cell lung cancer cells to tumor-necrosis-factor-related apoptosis-inducing ligand (TRAIl) induced apoptosis. Presence of curcumol increases thermal stability of NQO2. Residue Phe178 in NQO2 is a critical site for curcumol binding) [Zhang 2020]; apigenin [Janda 2021]; diosmetin [Janda 2021]; eridictylol [Janda 2021]; hesperetin [Janda 2021]; luteolin [Janda 2021]; naringenin [Janda 2021]; tacrine [Den Braver-Sewradj 2018]; 2-methoxy-6-((2-(6-methoxy-2-methylquinolin-4-yl)hydrazono)methyl)phenol [Hussein 2019]; 3-[(Z)-(6-methoxy-2-methylquinolin-4-yl)diazenyl]phenol [Hussein 2019]; 4-[(Z)-(1H-imidazol-4-yl)diazenyl]-6-methoxy-2-methylquinoline [Hussein 2019]; 4-[(Z)-(4-fluorophenyl)diazenyl]-6-methoxy-2-methylquinoline [Hussein 2019]; 4-[(Z)-(6-methoxy-2-methylquinolin-4-yl)diazenyl]benzoic acid [Hussein 2019]; 4-[(Z)-(6-methoxy-2-methylquinolin-4-yl)diazenyl]phenol [Hussein 2019]; 4-[(Z)-benzyldiazenyl]-6-methoxy-2-methylquinoline [Hussein 2019]; 4-[(Z)-[(1H-imidazol-4-yl)methyl]diazenyl]-6-methoxy-2-methylquinoline [Hussein 2019]; 5-[(Z)-(6-methoxy-2-methylquinolin-4-yl)diazenyl]benzene-1,3-diol [Hussein 2019]
Inhibitors (-) in Homo sapiens: 6-methoxy-2-methyl-4-[(Z)-(4-nitrophenyl)diazenyl]quinoline [Hussein 2019]; 6-methoxy-2-methyl-4-[(Z)-(5-nitrofuran-2-yl)diazenyl]quinoline [Hussein 2019]; 6-methoxy-2-methyl-4-[(Z)-(pyridin-3-yl)diazenyl]quinoline [Hussein 2019]; study on 4-aminoquinoline hydrazone inhibitors. A small substituent at the 2-position of the 4-aminoquinoline ring is important to reduce steric hindrance and improve engagement of the scaffold within the NQO2 active site. Both the hydrazone and hydrazide derivatives are functionally active as inhibitors of NQO2 in the cells [Hussein 2019]
Ki in Homo sapiens: 0.000021 mM for quercetin [Wu 1997]; 0.00003 mM for N-[2-(2-methoxy-6H-dipyrido[2,3-a:3,2-e]pyrrolizin-11-yl)ethyl]-2-furamide (reduced form hQR2-FADH2) [Mailliet 2005]; 0.00004 mM for N-[2-(2-methoxy-6H-dipyrido[2,3-a:3,2-e]pyrrolizin-11-yl)ethyl]-2-furamide (oxidized form hQR2-FAD) [Mailliet 2005]; 0.00008 mM for N-[2-(2-iodo-5-methoxy-1-methyl-4-nitroindol-3-yl)ethyl]acetamide (oxidized form hQR2-FAD) [Mailliet 2005]; 0.00018 mM for S28128 (oxidized form hQR2-FAD) [Mailliet 2005]; 0.00031 mM for N-[2-(2-iodo-5-methoxy-1-methyl-4-nitroindol-3-yl)ethyl]acetamide (reduced form hQR2-FADH2) [Mailliet 2005]; 0.0009 mM for S28128 (reduced form hQR2-FADH2) [Mailliet 2005]; 0.004 mM for 2-iodo-melatonin (reduced form hQR2-FADH2) [Mailliet 2005]; 0.012 mM for 2-iodo-5-methoxycarbonylamino-N-acetyltryptamine (oxidized form hQR2-FAD) [Mailliet 2005]; 0.033 mM for 2-iodo-5-methoxycarbonylamino-N-acetyltryptamine (reduced form hQR2-FADH2) [Mailliet 2005]; 0.05 mM for 2-iodo-melatonin (oxidized form hQR2-FAD) [Mailliet 2005]; 0.15 mM for Melatonin (reduced form hQR2-FADH2) [Mailliet 2005]; 0.00005 mM for resveratrol [Buryanovskyy 2004]; 0.029 mM for 2-iodomelatonin (pH 7.5) [Nosjean 2000]; 0.0414 mM for S26553 (pH 7.5) [Nosjean 2000]; 0.204 mM for N-acetylserotonin (pH 7.5) [Nosjean 2000]; 0.246 mM for Melatonin (pH 7.5) [Nosjean 2000]; 0.376 mM for 5-methoxycarbonylamino-N-acetyltryptamine (pH 7.5) [Nosjean 2000]; 0.62 mM for dicoumarol (pH 7.5) [Nosjean 2000]; 2.933 mM for serotonin [Nosjean 2000]; 0.00051 mM for Quinacrine [Graves 2002]; 0.00061 mM for Chloroquine [Graves 2002]; 0.00104 mM for primaquine [Graves 2002]; 0.017 mM for mefloquine [Graves 2002]; 0.252 mM for Quinine [Graves 2002]; 0.0072 mM for Melatonin (pH 8, 25°C, competitive inhibitor against N-methyldihydronicotinamide) [Calamini 2008]; 0.092 mM for Melatonin (pH 8, 25°C, uncompetitive against menadione) [Calamini 2008]; 0.000088 mM for resveratrol (versus N-methyldihydronicotinamide, pH and temperature not specified in the publication) [John 2013]; Michaelis-Menten inhibition kinetics [Michaelis 2012]; 0.0009 mM for dabigatran ethyl ester (pH and temperature not specified in the publication) [Michaelis 2012]; 0.07 mM for dabigatran (pH and temperature not specified in the publication) [Michaelis 2012]; 0.003 mM for tacrine (substrate 2,6-dichloroindophenol, pH 7.4, 24°C) [Den Braver-Sewradj 2018]; 0.028 mM for resveratrol (substrate 2,6-dichloroindophenol, pH 7.4, 24°C) [Den Braver-Sewradj 2018]
IC50 in Homo sapiens: 0.000014 mM for N-[2-(2-methoxy-6H-dipyrido[2,3-a:3,2-e]pyrrolizin-11-yl)ethyl]-2-furamide (IC50: 14 nM) [Mailliet 2005]; 0.0002 mM for N-[2-(2-methoxy-6H-pyrido[2',3':4,5]pyrrolo[2,1-a]isoindol-11-yl)ethyl]2-furamide (IC50: 0.0002 mM) [Mailliet 2005]; 0.0003 mM for N-[2-(2-iodo-5-methoxy-1-methyl-4-nitroindol-3-yl)ethyl]acetamide (inhibits enzymatic mechanism of the enzyme through the MT3 binding site, IC50: 0.0003 mM) [Mailliet 2005]; 0.00087 mM for 2-(2-methoxy-6H-pyrido[2',3':4,5]pyrrolo[2,1-a]isoindol-11-yl)ethylamine (IC50: 0.00087 mM) [Mailliet 2005]; 0.00091 mM for S28128 (IC50: 0.00091 mM) [Mailliet 2005]; 0.0015 mM for N-[2-(5-methoxy-4-nitro-1H-indol-3-yl)ethyl]acetamide (IC50: 0.0015 mM) [Mailliet 2005]; 0.0019 mM for N1-[2-(2-methoxy-6H-pyrido[2',3':4,5]pyrrolo[2,1-a]isoindol-11-yl)ethyl]-acetamide (IC50: 0.0019 mM) [Mailliet 2005]; 0.005 mM for N-[2-(8-methoxy-3,4-dihydro-2H-pyrido[2',3':4,5]pyrrolo[2,1-b][1,3]oxazin-10-yl)ethyl]-2-furamide (IC50: 0.005 mM) [Mailliet 2005]; 0.015 mM for methyl-1-(2-acetamidoethyl)-7-naphthylcarbamate (IC50: 0.015 mM) [Mailliet 2005]; 0.016 mM for 2-iodo-melatonin (IC50: 0.016 mM) [Mailliet 2005]; 0.038 mM for N-[2-(7-methylaminosulfonyl-1-naphthyl)ethyl]acetamide (IC50: 0.038 mM) [Mailliet 2005]; 0.044 mM for N-[2-(5-methoxy-7-nitro-1H-indol-3-yl)ethyl]acetamide (IC50: 0.044 mM) [Mailliet 2005]; 0.099 mM for N-acetylserotonin (IC50: 0.099 mM) [Mailliet 2005]; 0.13 mM for Melatonin (IC50: 0.13 mM) [Mailliet 2005]; 0.295 mM for 5-methoxy-carbonylamino-N-acetyltryptamine (IC50: 0.295 mM) [Mailliet 2005]; 0.59 mM for dicoumarol (IC50: 0.59 mM) [Mailliet 2005]; 0.0003 mM for chrysoeriol (IC50: 300 nM) [Boutin 2005]; 0.00034 mM for 5-hydroxyflavone (IC50: 340 nM) [Boutin 2005]; 0.00038 mM for kaempferol (IC50: 380 nM) [Boutin 2005]; 0.00043 mM for apigenin (IC50: 430 nM) [Boutin 2005]; 0.00078 mM for luteolin (IC50: 780 nM) [Boutin 2005]; 0.00086 mM for isorhamnetin (IC50: 860 nM) [Boutin 2005]; 0.0013 mM for chrysin-dimethylether (IC50: 0.0013 mM) [Boutin 2005]; 0.0014 mM for quercetin (IC50: 0.0014 mM) [Boutin 2005]; 0.0015 mM for quercetin-3-O-beta-glucopyranosyl (IC50: 0.0015 mM) [Boutin 2005]; 0.00096 mM for resveratrol (pH 8, 25°C) [Calamini 2008]; 0.0011 mM for 2-iodomelatonin (pH 8, 25°C) [Calamini 2008]; 0.0099 mM for N-acetyl-5-hydroxytryptamine (pH 8, 25°C) [Calamini 2008]; 0.0113 mM for Melatonin (pH 8, 25°C) [Calamini 2008]; 0.0539 mM for 5-hydroxytryptamine (pH 8, 25°C) [Calamini 2008]
IC50 in Homo sapiens: 0.00096 mM for resveratrol (23°C) [Maiti 2009]; 0.0019 mM for 6,8-dimethoxy-1,4-dimethylquinolin-2(1H)-one (23°C) [Maiti 2009]; 0.0041 mM for 5,8-dimethoxy-1,4-dimethylquinolin-2(1H)-one (23°C) [Maiti 2009]; 0.0058 mM for 8-methoxy-1,4-dimethylquinolin-2(1H)-one (23°C) [Maiti 2009]; 0.006 mM for 5,6,8-trimethoxy-4-methylquinolin-2(1H)-one (23°C) [Maiti 2009]; 0.0062 mM for 6,9-dimethyl-[1,3]dioxolo[4,5-h]quinolin-8(9H)-one (23°C) [Maiti 2009]; 0.007 mM for 6,7,8-trimethoxy-1,4-dimethylquinolin-2(1H)-one (23°C) [Maiti 2009]; 0.0088 mM for 6,8-dimethoxy-4-methylquinolin-2(1H)-one (23°C) [Maiti 2009]; 0.0093 mM for 7,8-dimethoxy-1,4-dimethylquinolin-2(1H)-one (23°C) [Maiti 2009]; 0.01 mM for 6,7,8-trimethoxy-4-methylquinolin-2(1H)-one (23°C) [Maiti 2009]; 0.0108 mM for 6-methyl-[1,3]dioxolo[4,5-h]quinolin-8(9H)-one (23°C) [Maiti 2009]; 0.0108 mM for 5,8-dimethoxy-4-methylquinolin-2(1H)-one (23°C) [Maiti 2009]; 0.0108 mM for 5,6,8-trimethoxy-1,4-dimethylquinolin-2(1H)-one (23°C) [Maiti 2009]; 0.0113 mM for Melatonin (23°C) [Maiti 2009]; 0.0182 mM for 1,4-dimethylquinolin-2(1H)-one (23°C) [Maiti 2009]; 0.0241 mM for 8-methoxy-4-methylquinolin-2(1H)-one (23°C) [Maiti 2009]; 0.0293 mM for 7,8-dimethoxy-4-methylquinolin-2(1H)-one (23°C) [Maiti 2009]; 0.0541 mM for 6-methoxy-9-methyl-[1,3]dioxolo[4,5-h]quinolin-8(9H)-one (23°C) [Maiti 2009]; 0.000006 mM for NSC660841 (pH and temperature not specified in the publication) [Nolan 2010a]; 0.000006 mM for 5-[[4-(diethylamino)butyl]amino]-7-hydroxy-8,9-dimethoxy-6H-imidazo[4,5,1-de]acridin-6-one (pH and temperature not specified in the publication) [Nolan 2010a]; 0.000009 mM for 5-[[4-(diethylamino)butyl]amino]-8-methoxy-1-methyl-6H-imidazo[4,5,1-de]acridin-6-one (pH and temperature not specified in the publication) [Nolan 2010a]; 0.000009 mM for NSC637993 (pH and temperature not specified in the publication) [Nolan 2010a]; 0.000016 mM for 5-[[4-(diethylamino)butyl]amino]-8-hydroxy-1-methyl-6H-imidazo[4,5,1-de]acridin-6-one (pH and temperature not specified in the publication) [Nolan 2010a]; 0.000016 mM for NSC637992 (pH and temperature not specified in the publication) [Nolan 2010a]; 0.000017 mM for 5-[[4-(diethylamino)butyl]amino]-7,10-dimethoxy-6H-imidazo[4,5,1-de]acridin-6-one (pH and temperature not specified in the publication) [Nolan 2010a]; 0.000017 mM for NSC660839 (pH and temperature not specified in the publication) [Nolan 2010a]; 0.000031 mM for 5-[[4-(diethylamino)butyl]amino]-7-hydroxy-10-methoxy-6H-imidazo[4,5,1-de]acridin-6-one (pH and temperature not specified in the publication) [Nolan 2010a]
IC50 in Homo sapiens: 0.000031 mM for NSC660840 (pH and temperature not specified in the publication) [Nolan 2010a]; 0.00005 mM for 5-[[4-(dimethylamino)butyl]amino]-8-hydroxy-1-methyl-6H-imidazo[4,5,1-de]acridin-6-one (pH and temperature not specified in the publication) [Nolan 2010a]; 0.00005 mM for NSC637991 (pH and temperature not specified in the publication) [Nolan 2010a]; 0.000099 mM for 5-[[4-(diethylamino)butyl]amino]-10-methoxy-6H-imidazo[4,5,1-de]acridin-6-one (pH and temperature not specified in the publication) [Nolan 2010a]; 0.000099 mM for NSC660838 (pH and temperature not specified in the publication) [Nolan 2010a]; 0.000148 mM for 5-[[4-(diethylamino)butyl]amino]-8-hydroxy-6H-imidazo[4,5,1-de]acridin-6-one (pH and temperature not specified in the publication) [Nolan 2010a]; 0.000148 mM for NSC645809 (pH and temperature not specified in the publication) [Nolan 2010a]; 0.000172 mM for 5-[[6-(dimethylamino)hexyl]amino]-6H-imidazo[4,5,1-de]acridin-6-one (pH and temperature not specified in the publication) [Nolan 2010a]; 0.000172 mM for NSC645836 (pH and temperature not specified in the publication) [Nolan 2010a]; 0.000296 mM for 5-[[4-(dimethylamino)butyl]amino]-8-hydroxy-6H-imidazo[4,5,1-de]acridin-6-one (pH and temperature not specified in the publication) [Nolan 2010a]; 0.000296 mM for NSC645808 (pH and temperature not specified in the publication) [Nolan 2010a]; 0.000323 mM for 5-[[4-(dimethylamino)butyl]amino]-1-methyl-6H-imidazo[4,5,1-de]acridin-6-one (pH and temperature not specified in the publication) [Nolan 2010a]; 0.000323 mM for NSC645834 (pH and temperature not specified in the publication) [Nolan 2010a]; 0.000427 mM for 5-[[4-(diethylamino)butyl]amino]-6H-imidazo[4,5,1-de]acridin-6-one (pH and temperature not specified in the publication) [Nolan 2010a]; 0.000427 mM for NSC645831 (pH and temperature not specified in the publication) [Nolan 2010a]; 0.000597 mM for 5-[[6-(diethylamino)hexyl]amino]-8-hydroxy-6H-imidazo[4,5,1-de]acridin-6-one (pH and temperature not specified in the publication) [Nolan 2010a]; 0.000597 mM for NSC637994 (pH and temperature not specified in the publication) [Nolan 2010a]; 0.000693 mM for 5-[[4-(dimethylamino)butyl]amino]-1-ethyl-6H-imidazo[4,5,1-de]acridin-6-one (pH and temperature not specified in the publication) [Nolan 2010a]; 0.000693 mM for NSC645835 (pH and temperature not specified in the publication) [Nolan 2010a]; 0.00083 mM for 5-[[4-(dimethylamino)butyl]amino]-6H-imidazo[4,5,1-de]acridin-6-one (pH and temperature not specified in the publication) [Nolan 2010a]
IC50 in Homo sapiens: 0.00083 mM for NSC645833 (pH and temperature not specified in the publication) [Nolan 2010a]; 0.000953 mM for 5-[[4-(diethylamino)butyl]amino]-9-hydroxy-6H-imidazo[4,5,1-de]acridin-6-one (pH and temperature not specified in the publication) [Nolan 2010a]; 0.000953 mM for NSC645811 (pH and temperature not specified in the publication) [Nolan 2010a]; 0.001 mM for 5-[[4-(diethylamino)butyl]amino]-8-methoxy-6H-imidazo[4,5,1-de]acridin-6-one (pH and temperature not specified in the publication) [Nolan 2010a]; 0.001 mM for NSC645812 (pH and temperature not specified in the publication) [Nolan 2010a]; 0.0014 mM for NSC356820 (in 50 mM phosphate buffer at pH 7.4, at 37°C) [Nolan 2010b]; 0.0015 mM for NSC187208 (in 50 mM phosphate buffer at pH 7.4, at 37°C) [Nolan 2010b]; 0.0017 mM for NSC693571 (in 50 mM phosphate buffer at pH 7.4, at 37°C) [Nolan 2010b]; 0.0018 mM for NSC77833 (in 50 mM phosphate buffer at pH 7.4, at 37°C) [Nolan 2010b]; 0.0018 mM for NSC356819 (in 50 mM phosphate buffer at pH 7.4, at 37°C) [Nolan 2010b]; 0.0019 mM for NSC238146 (in 50 mM phosphate buffer at pH 7.4, at 37°C) [Nolan 2010b]; 0.002 mM for NSC180969 (in 50 mM phosphate buffer at pH 7.4, at 37°C) [Nolan 2010b]; 0.002 mM for NSC669977 (in 50 mM phosphate buffer at pH 7.4, at 37°C) [Nolan 2010b]; 0.0021 mM for NSC78017 (in 50 mM phosphate buffer at pH 7.4, at 37°C) [Nolan 2010b]; 0.0021 mM for NSC86715 (in 50 mM phosphate buffer at pH 7.4, at 37°C) [Nolan 2010b]; 0.0027 mM for NSC97374 (in 50 mM phosphate buffer at pH 7.4, at 37°C) [Nolan 2010b]; 0.0027 mM for NSC204996 (in 50 mM phosphate buffer at pH 7.4, at 37°C) [Nolan 2010b]; 0.0029 mM for NSC677939 (in 50 mM phosphate buffer at pH 7.4, at 37°C) [Nolan 2010b]; 0.0032 mM for NSC640583 (in 50 mM phosphate buffer at pH 7.4, at 37°C) [Nolan 2010b]; 0.0033 mM for NSC115890 (in 50 mM phosphate buffer at pH 7.4, at 37°C) [Nolan 2010b]; 0.0035 mM for NSC649091 (in 50 mM phosphate buffer at pH 7.4, at 37°C) [Nolan 2010b]; 0.0038 mM for NSC640353 (in 50 mM phosphate buffer at pH 7.4, at 37°C) [Nolan 2010b]; 0.0039 mM for NSC106080 (in 50 mM phosphate buffer at pH 7.4, at 37°C) [Nolan 2010b]; 0.0049 mM for NSC640584 (in 50 mM phosphate buffer at pH 7.4, at 37°C) [Nolan 2010b]; 0.005 mM for NSC300853 (in 50 mM phosphate buffer at pH 7.4, at 37°C) [Nolan 2010b]; 0.005 mM for NSC720622 (in 50 mM phosphate buffer at pH 7.4, at 37°C) [Nolan 2010b]; 0.0051 mM for NSC99495 (in 50 mM phosphate buffer at pH 7.4, at 37°C) [Nolan 2010b]
IC50 in Homo sapiens: 0.0053 mM for NSC640566 (in 50 mM phosphate buffer at pH 7.4, at 37°C) [Nolan 2010b]; 0.0055 mM for NSC78021 (in 50 mM phosphate buffer at pH 7.4, at 37°C) [Nolan 2010b]; 0.0058 mM for NSC66167 (in 50 mM phosphate buffer at pH 7.4, at 37°C) [Nolan 2010b]; 0.0058 mM for NSC640558 (in 50 mM phosphate buffer at pH 7.4, at 37°C) [Nolan 2010b]; 0.006 mM for NSC99528 (in 50 mM phosphate buffer at pH 7.4, at 37°C) [Nolan 2010b]; 0.006 mM for NSC359466 (in 50 mM phosphate buffer at pH 7.4, at 37°C) [Nolan 2010b]; 0.006 mM for NSC640556 (in 50 mM phosphate buffer at pH 7.4, at 37°C) [Nolan 2010b]; 0.0062 mM for NSC306843 (in 50 mM phosphate buffer at pH 7.4, at 37°C) [Nolan 2010b]; 0.0065 mM for NSC640559 (in 50 mM phosphate buffer at pH 7.4, at 37°C) [Nolan 2010b]; 0.0075 mM for NSC27296 (in 50 mM phosphate buffer at pH 7.4, at 37°C) [Nolan 2010b]; 0.0096 mM for NSC665126 (in 50 mM phosphate buffer at pH 7.4, at 37°C) [Nolan 2010b]; 0.0097 mM for NSC676468 (in 50 mM phosphate buffer at pH 7.4, at 37°C) [Nolan 2010b]; 0.015 mM for NSC381864 (in 50 mM phosphate buffer at pH 7.4, at 37°C) [Nolan 2010b]; 0.02 mM for NSC332172 (in 50 mM phosphate buffer at pH 7.4, at 37°C) [Nolan 2010b]; 0.022 mM for NSC623234 (in 50 mM phosphate buffer at pH 7.4, at 37°C) [Nolan 2010b]; 0.000098 mM for 5-(4-methoxyphenylamino)-6H-[1,2,3]triazolo[4,5,1-de]acridin-6-one (in 50 mM phosphate buffer at pH 7.4, at 37°C) [Nolan 2010c]; 0.000098 mM for 5-(2-(dimethylamino)ethylamino)-8-methoxy-6H-[1,2,3]triazolo[4,5,1-de]acridin-6-one N-oxide (in 50 mM phosphate buffer at pH 7.4, at 37°C) [Nolan 2010c]; 0.000117 mM for 5-(2-(dimethylamino)ethylamino)-8-bromo-6H-[1,2,3]triazolo[4,5,1-de]acridin-6-one N-oxide (in 50 mM phosphate buffer at pH 7.4, at 37°C) [Nolan 2010c]; 0.000167 mM for 5-(2-(dimethylamino)ethylamino)-6H-[1,2,3]triazolo[4,5,1-de]acridin-6-one N-oxide (in 50 mM phosphate buffer at pH 7.4, at 37°C) [Nolan 2010c]; 0.00035 mM for 8-methoxy-5-(phenethylamino)-6H-[1,2,3]triazolo[4,5,1-de]acridin-6-one (in 50 mM phosphate buffer at pH 7.4, at 37°C) [Nolan 2010c]; 0.000427 mM for 5-(isopentylamino)-6H-[1,2,3]triazolo[4,5,1-de]acridin-6-one (in 50 mM phosphate buffer at pH 7.4, at 37°C) [Nolan 2010c]; 0.000483 mM for 5-(3-hydroxypropylamino)-6H-[1,2,3]triazolo[4,5,1-de]acridin-6-one (in 50 mM phosphate buffer at pH 7.4, at 37°C) [Nolan 2010c]; 0.000517 mM for 5-(3-hydroxypropylamino)-8-methoxy-6H-[1,2,3]triazolo[4,5,1-de]acridin-6-one (in 50 mM phosphate buffer at pH 7.4, at 37°C) [Nolan 2010c]
IC50 in Homo sapiens: 0.000567 mM for 5-(phenethylamino)-6H-[1,2,3]triazolo[4,5,1-de]acridin-6-one (in 50 mM phosphate buffer at pH 7.4, at 37°C) [Nolan 2010c]; 0.000767 mM for 8-bromo-5-[(3-methylbutyl)amino]-6H-[1,2,3]triazolo[4,5,1-de]acridin-6-one (in 50 mM phosphate buffer at pH 7.4, at 37°C) [Nolan 2010c]; 0.000783 mM for 5-(2-(dimethylamino)ethylamino)-8-fluoro-6H-[1,2,3]triazolo[4,5,1-de]acridin-6-one (in 50 mM phosphate buffer at pH 7.4, at 37°C) [Nolan 2010c]; 0.000987 mM for 5-(3-hydroxypropylamino)-8-bromo-6H-[1,2,3]triazolo[4,5,1-de]acridin-6-one (in 50 mM phosphate buffer at pH 7.4, at 37°C) [Nolan 2010c]; 0.001333 mM for 5-(2-(dimethylamino)ethylamino)-8-methoxy-6H-[1,2,3]triazolo[4,5,1-de]acridin-6-one (in 50 mM phosphate buffer at pH 7.4, at 37°C) [Nolan 2010c]; 0.001483 mM for 5-(2-(dimethylamino)ethylamino)-8-bromo-6H-[1,2,3]triazolo[4,5,1-de]acridin-6-one (in 50 mM phosphate buffer at pH 7.4, at 37°C) [Nolan 2010c]; 0.001833 mM for 5-(2-(dimethylamino)ethylamino)-6H-[1,2,3]triazolo[4,5,1-de]acridin-6-one (in 50 mM phosphate buffer at pH 7.4, at 37°C) [Nolan 2010c]; 0.0000007 mM for S29434 (using nicotinamide riboside and menadione as substrates, at 25°C, in 50 mM Tris-HCl, pH 8.5) [Ferry 2010]; 0.000005 mM for S29434 (using nicotinamide riboside and coenzyme Q2 as substrates, at 25°C, in 50 mM Tris-HCl, pH 8.5) [Ferry 2010]; 0.0000067 mM for S29434 (using N-benzyl dihydronicotinamide and menadione as substrates, at 25°C, in 50 mM Tris-HCl, pH 8.5) [Ferry 2010]; 0.000016 mM for chrysoeriol (using nicotinamide riboside and menadione as substrates, at 25°C, in 50 mM Tris-HCl, pH 8.5) [Ferry 2010]; 0.000076 mM for chrysoeriol (using nicotinamide riboside and coenzyme Q2 as substrates, at 25°C, in 50 mM Tris-HCl, pH 8.5) [Ferry 2010]; 0.000079 mM for S29434 (using N-benzyl dihydronicotinamide and coenzyme Q2 as substrates, at 25°C, in 50 mM Tris-HCl, pH 8.5) [Ferry 2010]; 0.000129 mM for resveratrol (using nicotinamide riboside and menadione as substrates, at 25°C, in 50 mM Tris-HCl, pH 8.5) [Ferry 2010]; 0.000143 mM for resveratrol (using N-benzyl dihydronicotinamide and menadione as substrates, at 25°C, in 50 mM Tris-HCl, pH 8.5) [Ferry 2010]; 0.00016 mM for chrysoeriol (using N-benzyl dihydronicotinamide and menadione as substrates, at 25°C, in 50 mM Tris-HCl, pH 8.5) [Ferry 2010]; 0.00082 mM for chrysoeriol (using N-benzyl dihydronicotinamide and coenzyme Q2 as substrates, at 25°C, in 50 mM Tris-HCl, pH 8.5) [Ferry 2010]; 0.0012 mM for S26695 (using nicotinamide riboside and menadione as substrates, at 25°C, in 50 mM Tris-HCl, pH 8.5) [Ferry 2010]
IC50 in Homo sapiens: 0.0025 mM for S26695 (using N-benzyl dihydronicotinamide and coenzyme Q2 as substrates, at 25°C, in 50 mM Tris-HCl, pH 8.5) [Ferry 2010]; 0.0028 mM for Melatonin (using nicotinamide riboside and menadione as substrates, at 25°C, in 50 mM Tris-HCl, pH 8.5) [Ferry 2010]; 0.0029 mM for resveratrol (using nicotinamide riboside and coenzyme Q2 as substrates, at 25°C, in 50 mM Tris-HCl, pH 8.5) [Ferry 2010]; 0.0126 mM for S26695 (using nicotinamide riboside and coenzyme Q2 as substrates, at 25°C, in 50 mM Tris-HCl, pH 8.5) [Ferry 2010]; 0.0151 mM for S26695 (using N-benzyl dihydronicotinamide and menadione as substrates, at 25°C, in 50 mM Tris-HCl, pH 8.5) [Ferry 2010]; 0.0397 mM for Melatonin (using nicotinamide riboside and coenzyme Q2 as substrates, at 25°C, in 50 mM Tris-HCl, pH 8.5) [Ferry 2010]; 0.0415 mM for Melatonin (using N-benzyl dihydronicotinamide and menadione as substrates, at 25°C, in 50 mM Tris-HCl, pH 8.5) [Ferry 2010]; 0.07 mM for resveratrol (using N-benzyl dihydronicotinamide and coenzyme Q2 as substrates, at 25°C, in 50 mM Tris-HCl, pH 8.5) [Ferry 2010]; 0.0008 mM for dabigatran ethyl ester (pH and temperature not specified in the publication) [Michaelis 2012]; 0.06 mM for dabigatran (pH and temperature not specified in the publication) [Michaelis 2012]; 0.00015 mM for luteolin (pH 8.5, 25°C) [Janda 2021]; 0.00028 mM for apigenin (pH 8.5, 25°C) [Janda 2021]; 0.00053 mM for quercetin (pH 8.5, 25°C) [Janda 2021]; 0.0074 mM for diosmetin (pH 8.5, 25°C) [Janda 2021]; 0.049 mM for naringenin (pH 8.5, 25°C) [Janda 2021]; 0.07 mM for hesperetin (pH 8.5, 25°C) [Janda 2021]; 0.081 mM for eridictylol (pH 8.5, 25°C) [Janda 2021]; 0.01 mM for 6-methoxy-2-methyl-4-[(Z)-(pyridin-3-yl)diazenyl]quinoline (pH 7.4, 37°C) [Hussein 2019]; 0.013 mM for 2-methoxy-6-((2-(6-methoxy-2-methylquinolin-4-yl)hydrazono)methyl)phenol (pH 7.4, 37°C) [Hussein 2019]; 0.015 mM for 4-[(Z)-benzyldiazenyl]-6-methoxy-2-methylquinoline (pH 7.4, 37°C) [Hussein 2019]; 0.018 mM for 6-methoxy-2-methyl-4-[(Z)-(5-nitrofuran-2-yl)diazenyl]quinoline (pH 7.4, 37°C) [Hussein 2019]; 0.046 mM for 5-[(Z)-(6-methoxy-2-methylquinolin-4-yl)diazenyl]benzene-1,3-diol (pH 7.4, 37°C) [Hussein 2019]; 0.055 mM for 4-[(Z)-(6-methoxy-2-methylquinolin-4-yl)diazenyl]phenol (pH 7.4, 37°C) [Hussein 2019]; 0.064 mM for 4-[(Z)-(6-methoxy-2-methylquinolin-4-yl)diazenyl]benzoic acid (pH 7.4, 37°C) [Hussein 2019]; 0.071 mM for 4-[(Z)-(1H-imidazol-4-yl)diazenyl]-6-methoxy-2-methylquinoline (pH 7.4, 37°C) [Hussein 2019]
IC50 in Homo sapiens: 0.083 mM for 6-methoxy-2-methyl-4-[(Z)-(4-nitrophenyl)diazenyl]quinoline (pH 7.4, 37°C) [Hussein 2019]; 0.09 mM for 4-[(Z)-[(1H-imidazol-4-yl)methyl]diazenyl]-6-methoxy-2-methylquinoline (pH 7.4, 37°C) [Hussein 2019]; 0.103 mM for 4-[(Z)-(4-fluorophenyl)diazenyl]-6-methoxy-2-methylquinoline (pH 7.4, 37°C) [Hussein 2019]; 0.125 mM for 3-[(Z)-(6-methoxy-2-methylquinolin-4-yl)diazenyl]phenol (pH 7.4, 37°C) [Hussein 2019]; 0.137 mM for 3-[(Z)-(6-methoxy-2-methylquinolin-4-yl)diazenyl]phenol (pH 7.4, 37°C) [Hussein 2019]
KM in Homo sapiens: 0.0023 mM for menadione/3-(4,5-dimethylthiazaol-2-yl)-2,5-diphenyltetrazolium [Wu 1997]; 0.0047 mM for Methyl red [Wu 1997]; 0.007 mM for 2,6-dichlorophenolindophenol [Wu 1997]; 0.012 mM for 3-(4,5-dimethylthiazaol-2-yl)-2,5-diphenyltetrazolium [Wu 1997]; 0.019 mM for 2,6-dichlorophenolindophenol (chimeric enzyme of the human NQO2 with 43 amino acids from the carboxyl terminus of human DT-diaphorase) [Wu 1997]; 0.028 mM for dihydronicotinamide riboside [Wu 1997]; 0.252 mM for NADH [Wu 1997]; 0.26 mM for CB 1954 [Wu 1997]; 0.0067 mM for menadione (pH 8.5, 25°C, fluorescence assay) [Mailliet 2005]; 0.017 mM for menadione (pH 8.5, HPLC approach) [Mailliet 2005]; 0.02 mM for dihydrobenzylnicotinamide (pH 8.5, 25°C, fluorescence assay) [Mailliet 2005]; 0.04 mM for dihydrobenzylnicotinamide (pH 8.5, HPLC approach) [Mailliet 2005]; 0.0067 mM for menadione [Boutin 2005]; 0.02 mM for N-benzyldihydronicotinamide [Boutin 2005]; 2 mM for tetrahydrofolate [Boutin 2005]; 0.0089 mM for menadione (pH 7.5) [Nosjean 2000]; 0.0576 mM for dihydrobenzylnicotinamide (pH 7.5) [Nosjean 2000]; 0.061 mM for 5-(aziridin-1-yl)-2,4-dinitrobenzamide (at 25°C in pH 8.5 buffer (50 mM Tris, 140 mM NaCl, and 0.1% Tween 20) with 0.1 mM menadione as co-substrate) [Fu 2005]; 0.000033 mM for estradiol-3,4-quinone [Gaikwad 2009]; 0.00075 mM for 17beta-17-hydroxyestr-1(10)-ene-3,4-dione [Gaikwad 2009]; 0.0102 mM for 2,6-dichlorophenolindophenol (using N-benzyl dihydronicotinamide as cosubstrate, at 25°C, in 50 mM Tris-HCl, pH 8.5) [Ferry 2010]; 0.0111 mM for menadione (using N-benzyl dihydronicotinamide as cosubstrate, at 25°C, in 50 mM Tris-HCl, pH 8.5) [Ferry 2010]; 0.0113 mM for N-benzyl dihydronicotinamide (using menadione as cosubstrate, at 25°C, in 50 mM Tris-HCl, pH 8.5) [Ferry 2010]; 0.0137 mM for coenzyme Q0 (using N-benzyl dihydronicotinamide as cosubstrate, at 25°C, in 50 mM Tris-HCl, pH 8.5) [Ferry 2010]; 0.0361 mM for N-benzyl dihydronicotinamide (using coenzyme Q0 as cosubstrate, at 25°C, in 50 mM Tris-HCl, pH 8.5) [Ferry 2010]; 0.0387 mM for coenzyme Q2 (using N-benzyl dihydronicotinamide as cosubstrate, at 25°C, in 50 mM Tris-HCl, pH 8.5) [Ferry 2010]; 0.0404 mM for N-benzyl dihydronicotinamide (using 2,6-dichlorophenolindophenol as cosubstrate, at 25°C, in 50 mM Tris-HCl, pH 8.5) [Ferry 2010]; 0.0451 mM for N-benzyl dihydronicotinamide (using coenzyme Q1 as cosubstrate, at 25°C, in 50 mM Tris-HCl, pH 8.5) [Ferry 2010]; 0.0517 mM for coenzyme Q1 (using N-benzyl dihydronicotinamide as cosubstrate, at 25°C, in 50 mM Tris-HCl, pH 8.5) [Ferry 2010]

References:
[Wu 1997] Wu, K.; Knox, R.; Sun, X.Z.; Joseph, P.; Jaiswal, A.K.; Zhang, D.; Deng, P.S.K.; Chen, S. Catalytic properties of NAD(P)H:quinone oxidoreductase-2 (NQO2), a dihydronicotinamide riboside dependent oxidoreductase (1997), Arch. Biochem. Biophys., 347, 221-228.
[Mailliet 2005] Mailliet, F.; Ferry, G.; Vella, F.; Berger, S.; Coge, F.; et.al. Characterization of the melatoninergic MT3 binding site on the NRH:quinone oxidoreductase 2 enzyme (2005), Biochem. Pharmacol., 71, 74-88.
[Buryanovskyy 2004] Buryanovskyy, L.; Fu, Y.; Boyd, M.; Ma, Y.; Hsieh, T.; Wu, J.M.; Zhang, Z. Crystal structure of quinone reductase 2 in complex with resveratrol (2004), Biochemistry, 43, 11417-11426.
[Boutin 2005] Boutin, J.A.; Chatelein-Egger, F.; Vella, F.; Delagrange, P.; Ferry, G. Quinone reductase 2 substrate specificity and inhibitgion pharmacology (2005), Chem. Biol. Interact., 151, 213-228.
[Nosjean 2000] Nosjean, O.; Ferro, M.; Coge, F.; Beauverger, P.; et al. Identification of the melatonin-binding site MT3 as the quinone reductase 2 (2000), J. Biol. Chem., 275, 31311-31317.
[Graves 2002] Graves, P.R.; Kwiek, J.J.; Fadden, P.; et al. Discovery of novel targets of quinoline drugs in the human purine binding proteome (2002), Mol. Pharmacol., 62, 1364-1372.
[Fu 2005] Fu, Y.; Buryanovskyy, L.; Zhang, Z. Crystal structure of quinone reductase 2 in complex with cancer prodrug CB1954 (2005), Biochem. Biophys. Res. Commun., 336, 332-338.
[Calamini 2008] Calamini, B.; Santarsiero, B.D.; Boutin, J.A.; Mesecar, A.D. Kinetic, thermodynamic and X-ray structural insights into the interaction of melatonin and analogues with quinone reductase 2 (2008), Biochem. J., 413, 81-91.
[Gaikwad 2009] Gaikwad, N.W.; Yang, L.; Rogan, E.G.; Cavalieri, E.L. Evidence for NQO2-mediated reduction of the carcinogenic estrogen ortho-quinones (2009), Free Radic. Biol. Med., 46, 253-262.
[Maiti 2009] Maiti, A.; Reddy, P.V.; Sturdy, M.; Marler, L.; Pegan, S.D.; Mesecar, A.D.; Pezzuto, J.M.; Cushman, M. Synthesis of casimiroin and optimization of its quinone reductase 2 and aromatase inhibitory activities (2009), J. Med. Chem., 52, 1873-1884.
[Nolan 2010a] Nolan, K.A.; Humphries, M.P.; Bryce, R.A.; Stratford, I.J. Imidazoacridin-6-ones as novel inhibitors of the quinone oxidoreductase NQO2 (2010), Bioorg. Med. Chem. Lett., 20, 2832-2836.
[Nolan 2010b] Nolan, K.A.; Caraher, M.C.; Humphries, M.P.; Bettley, H.A.; Bryce, R.A.; Stratford, I.J. In silico identification and biochemical evaluation of novel inhibitors of NRH:quinone oxidoreductase 2 (NQO2) (2010), Bioorg. Med. Chem. Lett., 20, 7331-7336.
[Nolan 2010c] Nolan, K.A.; Humphries, M.P.; Barnes, J.; Doncaster, J.R.; Caraher, M.C.; Tirelli, N.; Bryce, R.A.; Whitehead, R.C.; Stratford, I.J. Triazoloacridin-6-ones as novel inhibitors of the quinone oxidoreductases NQO1 and NQO2 (2010), Bioorg. Med. Chem., 18, 696-706.
[Ferry 2010] Ferry, G.; Hecht, S.; Berger, S.; Moulharat, N.; Coge, F.; Guillaumet, G.; Leclerc, V.; Yous, S.; Delagrange, P.; Boutin, J.A. Old and new inhibitors of quinone reductase 2 (2010), Chem. Biol. Interact., 186, 103-109.
[John 2013] John, S.E.St.; Jensen, K.C.; Kang, S.; Chen, Y.; Calamini, B.; Mesecar, A.D.; Lipton, M.A. Design, synthesis, biological and structural evaluation of functionalized resveratrol analogues as inhibitors of quinone reductase 2 (2013), Bioorg. Med. Chem., 21, 6022-6037.
[Dufour 2011] Dufour, M.; Yan, C.; Siegel, D.; Colucci, M.A.; Jenner, M.; Oldham, N.J.; Gomez, J.; Reigan, P.; Li, Y.; De Matteis, C.I.; Ross, D.; Moody, C.J. Mechanism-based inhibition of quinone reductase 2 (NQO2): selectivity for NQO2 over NQO1 and structural basis for flavoprotein inhibition (2011), ChemBioChem, 12, 1203-1208.
[Reybier 2011] Reybier, K.; Perio, P.; Ferry, G.; Bouajila, J.; Delagrange, P.; Boutin, J.A.; Nepveu, F. Insights into the redox cycle of human quinone reductase 2 (2011), Free Radic. Res., 45, 1184-1195.
[Antoine 2012] Antoine, M.; Marcheteau, E.; Delagrange, P.; Ferry, G.; Boutin, J. Characterization of cofactors, substrates and inhibitor binding to flavoenzyme quinone reductase 2 by automated supramolecular nano-electrospray ionization mass spectrometry (2012), Int. J. Mass Spectrom., 312, 87-96.
[Leung 2013] Leung, K.K.; Shilton, B.H. Chloroquine binding reveals flavin redox switch function of quinone reductase 2 (2013), J. Biol. Chem., 288, 11242-11251.
[Michaelis 2012] Michaelis, S.; Marais, A.; Schrey, A.K.; Graebner, O.Y.; Schaudt, C.; Sefkow, M.; Kroll, F.; Dreger, M.; Glinski, M.; Koester, H.; Metternich, R.; Fischer, J.J. Dabigatran and dabigatran ethyl ester: potent inhibitors of ribosyldihydronicotinamide dehydrogenase (NQO2) (2012), J. Med. Chem., 55, 3934-3944.
[Zhang 2020] Zhang, J.; Zhou, Y.; Li, N.; Liu, W.; Liang, J.; Sun, Y.; Zhang, W.; Fang, R.; Huang, S.; Sun, Z.; Wang, Y.; He, Q. Curcumol overcomes TRAIL resistance of non-small cell lung cancer by targeting NRH quinone oxidoreductase 2 (NQO2) (2020), Adv. Sci. (Weinh.), 7, 2002306 .
[Janda 2021] Janda, E.; Martino, C.; Riillo, C.; Parafati, M.; Lascala, A.; Mollace, V.; Boutin, J.A. Apigenin and luteolin regulate autophagy by targeting NRH-quinone oxidoreductase 2 in liver cells (2021), Antioxidants (Basel), 10, 776 .
[Den Braver-Sewradj 2018] Den Braver-Sewradj, S.; Den Braver, M.; Toorneman, R.; Van Leeuwen, S.; Zhang, Y.; Dekker, S.; Vermeulen, N.; Commandeur, J.; Vos, J. Reduction and scavenging of chemically reactive drug metabolites by NAD(P)H quinone oxidoreductase 1 and NRH quinone oxidoreductase 2 and variability in hepatic concentrations (2018), Chem. Res. Toxicol., 31, 116-126 .
[Hussein 2019] Hussein, B.; Ikhmais, B.; Kadirvel, M.; Magwaza, R.N.; Halbert, G.; Bryce, R.A.; Stratford, I.J.; Freeman, S. Discovery of potent 4-aminoquinoline hydrazone inhibitors of NRH quinoneoxidoreductase-2 (NQO2) (2019), Eur. J. Med. Chem., 182, 111649 .